Curated chemical-gene interactions, Comparative Toxicogenomics Database
Organism: Homo sapiens

The compound results in increased expression of mRNA:
- CCL5, IL2RA, MYB (PMID 12007958)
- SOD2 (PMID 11390188)

The compound results in increased expression of protein:
- CAT (PMID 17388698)
- SOD2 (PMID 16540396)

The compound results in decreased expression of mRNA:
- GSTP1, MYC (PMID 12007958)

Interactions in context:
- the compound results in increased activity of [NFKB1 protein binds to RELA protein] (PMID 12007958)
- the compound results in increased activity of [RELA protein binds to NFKB1 protein] (PMID 11390188, 11917294)
- helenalin inhibits the reaction [the compound results in increased expression of SOD2 protein] (PMID 16540396)
- the compound results in increased expression of and results in increased activity of SOD2 protein (PMID 17388698)

Compound: N-(2-mercaptoethyl)-1,3-diaminopropane (MeSH C020174)
